NCOA1 (Homo sapiens): relations recorded in Comparative Toxicogenomics Database
Pathway Commons computed the links between genes from records about chemicals. Many just mean that two genes share a chemical or a treatment in the cited papers.

NCOA1 changes the state of AHR [PMID 12024042]; AR [PMID 17804755]; ARNT [PMID 12024042]; HNF4A [PMID 20371703]; MAPK1; MAPK3; RXRA [PMID 25279795]; VDR [PMID 10037600, 15688032, 20371703, 25279795].
NCOA1 controls expression of AR [PMID 16877366]; CDK1 [PMID 21080969]; CDK4 [PMID 21080969]; CYP1A1 [PMID 12024042, 16972786, 18540824, 18848529, 19710929, 20110263]; CYP3A4; EGFR [PMID 21080969]; MAPK3 [PMID 21080969]; MYC [PMID 21080969]; NQO1 [PMID 22227104]; PTEN; SLC22A1 [PMID 26920453].
NCOA1 has its expression controlled by ESR2 [PMID 19059307, 20404318].
NCOA1 has its state changed by ABCB1 [PMID 8001500, 10580886, 21924250, 25728017, 28903495]; ABCC10 [PMID 16819505, 19841739]; ADCYAP1 [PMID 19926922, 21768169]; ADCYAP1R1 [PMID 19926922, 21768169]; ADIPOQ [PMID 10964929, 15236964, 15650019, 16489025, 16819505, 17135255 and 12 more]; AKR1C3 [PMID 10964929, 15236964, 15650019, 16489025, 16648561, 16819505 and 14 more]; AKR1C4 [PMID 21570127, 21768169]; ALAD [PMID 16341691, 19515364, 20510440, 28903495, 30025905, 30081045]; ALDH1A1 [PMID 15578590, 27793605]; ALDH1A2 [PMID 10862743, 12547725, 15578590, 16166285, 16368932, 16818722 and 4 more]; ALDH1A3 [PMID 15578590, 16207763, 16836633, 17473173, 17526768, 18831967 and 1 more]; ALDH2 [PMID 28212632, 28903495]; ALPP [PMID 1495895, 23383871]; BACH1 [PMID 28903495, 36096218]; BMP15 [PMID 10964929, 15236964, 15650019, 16489025, 16819505, 17135255 and 12 more]; BMP2 [PMID 10964929, 15236964, 15650019, 16489025, 16819505, 17135255 and 13 more]; CCND1 [PMID 19477949]; CD247 [PMID 15489543, 15578590, 15647825, 20371703, 21917910, 22466564 and 2 more]; CD28 [PMID 15489543, 15578590, 15647825, 20371703, 21917910, 22466564 and 2 more]; CD3D [PMID 15489543, 15578590, 15647825, 20371703, 21917910, 22466564 and 2 more]; CD3E [PMID 15489543, 15578590, 15647825, 20371703, 21917910, 22466564 and 2 more]; CD3G [PMID 15489543, 15578590, 15647825, 20371703, 21917910, 22466564 and 2 more]; CGA [PMID 10964929, 15236964, 15650019, 16489025, 16819505, 17135255 and 15 more]; CGB3 [PMID 8263139, 10964929, 15236964, 15650019, 16085667, 16489025 and 30 more]; CGB5 [PMID 8263139, 10964929, 15236964, 15650019, 16085667, 16489025 and 30 more].
NCOA1 has its state changed by CGB8 [PMID 8263139, 10964929, 15236964, 15650019, 16085667, 16489025 and 30 more]; COMT [PMID 10964929, 15236964, 15288375, 15650019, 16489025, 16819505 and 12 more]; CRH [PMID 17170093, 21768169]; CX3CL1 [PMID 18292196, 21768169]; CYP11A1 [PMID 11502818, 15819722, 21768169]; CYP17A1 [PMID 21427057, 23383871]; CYP19A1 [PMID 9435150, 10964929, 12568797, 15236964, 15650019, 16024248 and 21 more]; CYP1A1 [PMID 10964929, 15236964, 15650019, 16489025, 16819505, 17135255 and 12 more]; CYP1A2 [PMID 10964929, 12814970, 23383871, 27156127, 29688519]; CYP1B1 [PMID 10964929, 15479032, 23383871, 27156127, 29688519]; CYP26A1 [PMID 15578590, 18059332]; CYP26B1 [PMID 15578590, 29379198]; CYP27B1 [PMID 15489543, 15578590, 15647825, 16494812, 20371703, 21542014 and 4 more]; CYP2B6 [PMID 23179081, 23524664, 31312845]; CYP2C19 [PMID 9714305, 10964929, 15236964, 15650019, 16489025, 16819505 and 12 more]; CYP2C9 [PMID 15650019, 23545481]; CYP3A4 [PMID 15650019, 22186153, 22524704, 23383871, 23545481]; CYP3A7 [PMID 15985487, 23383871]; ESR1 [PMID 10964929, 15236964, 15650019, 16061840, 16489025, 16819505 and 13 more]; ESR2 [PMID 17962382]; ESRRA [PMID 10964929, 15236964, 15650019, 16489025, 16819505, 17135255 and 12 more]; F2 [PMID 21768169, 22207716]; F2R [PMID 21768169, 22207716]; F2RL3 [PMID 21768169, 22207716]; FGF23 [PMID 15264182, 15489543, 15578590, 15647825, 15917335, 16020653 and 4 more].
NCOA1 has its state changed by FGF8 [PMID 10964929, 15236964, 15650019, 16489025, 16819505, 17135255 and 11 more]; FGF9 [PMID 10964929, 15236964, 15650019, 16489025, 16819505, 17135255 and 13 more]; FLG [PMID 24380925, 27551952]; FSHB [PMID 8263139, 10964929, 15070871, 15236964, 15650019, 16489025 and 41 more]; GC [PMID 6894152, 15489543, 15578590, 15647825, 20371703, 21917910 and 2 more]; GCLM [PMID 25728017, 28903495]; GDF9 [PMID 10964929, 15236964, 15650019, 16489025, 16819505, 17135255 and 12 more]; GNRH1 [PMID 19261682, 21768169]; GSTA1 [PMID 21768169, 23650189]; GSTA3 [PMID 18426392, 21768169, 23650189]; GSTT1 [PMID 25728017, 28903495]; HCAR2 [PMID 15578590, 16386710]; HCAR3 [PMID 15578590, 16386710]; HECTD4 [PMID 28212632, 28903495]; HMOX1 [PMID 15578590, 21660147]; HSD11B1 [PMID 13130122, 14684751, 15307955, 16819505, 21453287]; HSD17B1 [PMID 10964929, 15236964, 15650019, 16054388, 16489025, 16819505 and 13 more]; HSD17B12 [PMID 10964929, 15236964, 15650019, 16166196, 16489025, 16819505 and 14 more]; HSD17B2 [PMID 10964929, 15236964, 15650019, 16054388, 16489025, 16819505 and 13 more]; HSD17B4 [PMID 10964929, 15236964, 15650019, 16054388, 16489025, 16819505 and 12 more]; HSD17B7 [PMID 10964929, 15236964, 15650019, 16054388, 16489025, 16819505 and 12 more]; HSD3B1 [PMID 16054388, 21768169]; IGF1 [PMID 10964929, 15236964, 15650019, 16489025, 16819505, 17135255 and 20 more]; IGF2 [PMID 10964929, 15236964, 15650019, 16489025, 16819505, 17135255 and 12 more]; IL6 [PMID 23383871].
NCOA1 has its state changed by KL [PMID 17710231, 21917910]; LEP [PMID 19849856, 21768169]; LEPR [PMID 19849856, 21768169]; LHB [PMID 8263139, 10964929, 15236964, 15650019, 16489025, 16648561 and 26 more]; MT2A [PMID 22005883, 28903495]; MYL2 [PMID 28212632, 28903495]; NAMPT [PMID 10964929, 15236964, 15650019, 16489025, 16819505, 17135255 and 12 more]; NOG [PMID 20639315, 21768169]; NR5A1 [PMID 20045459, 21768169]; PAEP [PMID 15852231, 21768169]; PAPPA [PMID 20130263, 21768169]; POMC [PMID 19489000, 21332028, 21768169]; PPARG [PMID 15578590]; PRL [PMID 2943108, 10964929, 12650681, 15236964, 15650019, 16489025 and 14 more]; PTGDS [PMID 15578590, 16386710]; PTGS1 [PMID 15578590, 16386710]; PTH [PMID 15489543, 15578590, 15647825, 15891005, 20371703, 21917910 and 2 more]; RAD50 [PMID 21520325, 21768169]; RDH10 [PMID 15578590, 16982809]; RXRA [PMID 25279795]; SDR16C5 [PMID 15578590, 27793605]; SLC11A2 [PMID 25483413, 28903495]; SLC22A6 [PMID 10964929, 21244849, 23383871, 27156127, 29688519]; SLC22A8 [PMID 21244849, 29688519]; SLC4A7 [PMID 17687451, 28903495].
NCOA1 has its state changed by SLCO1B1 [PMID 15489543, 16534140, 21917910, 22022402, 22466564, 27871908]; SLCO1B3 [PMID 15489543, 16534140, 21917910, 22466564, 27871908]; SMAD2 [PMID 21768169]; SMAD3 [PMID 21768169]; STIM1 [PMID 24953315, 28903495]; STS [PMID 16054388, 23383871]; SULT1E1 [PMID 10964929, 15236964, 15650019, 16489025, 16819505, 17135255 and 11 more]; SULT2A1 [PMID 15489543, 21917910, 22466564]; TGFB1 [PMID 10964929, 15236964, 15650019, 16489025, 16819505, 17135255 and 13 more]; TNF [PMID 10964929, 15236964, 15650019, 16030167, 16489025, 16819505 and 14 more]; TRPC1 [PMID 24953315, 28903495]; VDR [PMID 19515364, 20692022, 23433214, 28903495]; VIP [PMID 19926922, 21768169].
NCOA1 is affected by (-)-epigallocatechin 3-gallate [PMID 22079256]; 1,1,1-Trichloro-2-(o-chlorophenyl)-2-(p-chlorophenyl)ethane [PMID 21924250]; 17alpha-ethynylestradiol [PMID 23383871]; 17beta-estradiol [PMID 10964929, 15236964, 15650019, 16489025, 16819505, 17135255 and 18 more]; 17beta-hydroxy-17-methylestra-4,9,11-trien-3-one [PMID 11981028, 28751236]; 17beta-hydroxy-5alpha-androstan-3-one [PMID 16648561]; 1alpha,25-dihydroxy-2beta-(3-hydroxypropoxy)vitamin D3 [PMID 20947021]; 2,3,4,7,8-Pentachlorodibenzofuran [PMID 21703235]; 2,3,7,8-Tetrachlorodibenzofuran [PMID 21703235]; 2,3,7,8-tetrachlorodibenzodioxine [PMID 12024042, 16489025, 18842620, 19619570, 21703235, 33387578]; 2,8-bis-Trifluoromethyl-4-quinoline carboxylic acid [PMID 25313206]; 4,4'-sulfonyldiphenol [PMID 29389661]; 4-tert-octylphenol [PMID 10964929]; 9-cis-retinoic acid [PMID 17223708]; Acetyl tributyl citrate [PMID 21742782]; Benzo[ghi]perylene [PMID 35182551]; Dicyclohexyl phthalate [PMID 34851150]; Enterolactone [PMID 19167446]; FR900359 [PMID 37730182]; GW 4064 [PMID 14684751, 15307955, 21256005]; Itraconazole [PMID 17998298]; Lactic Acid [PMID 30851411]; Meclizine [PMID 15272053]; Mitotane [PMID 23179081, 31312845]; Nonylphenol [PMID 27366082].
NCOA1 is affected by Omeprazole [PMID 21703235]; Phenoxybenzamine [PMID 31312845]; Resveratrol [PMID 19167446]; Rosiglitazone [PMID 10871190]; Vitamin D metabolite [PMID 21917910]; afimoxifene [PMID 11447273]; aflatoxin B1 [PMID 22100608, 30157460]; alfacalcidol [PMID 20947021]; all-trans-retinoic acid [PMID 15578590]; aristolochic acid A [PMID 33212167]; arsenite(3-) [PMID 31646340]; benzo[a]pyrene [PMID 19770486, 20106945, 21632981, 22316170, 27901495, 30157460]; benzo[a]pyrene diol epoxide I [PMID 19150397]; benzo[e]pyrene [PMID 30157460]; bezafibrate [PMID 19263263]; bicalutamide [PMID 11981028]; bis(2-ethylhexyl) phthalate [PMID 11581012]; bisphenol A [PMID 10964929, 11581012, 17412439, 19590682, 22214767, 22227104 and 9 more]; butamben [PMID 12198127]; butanal [PMID 26079696]; cadmium atom [PMID 31646340]; calcitriol [PMID 15489543, 15578590, 15647825, 20371703, 21917910, 22466564 and 1 more]; camptothecin [PMID 29356861]; chenodeoxycholic acid [PMID 13130122, 14684751, 15307955, 16819505]; ciglitazone [PMID 21080969].
NCOA1 is affected by clemizole [PMID 31312845]; clofibrate [PMID 21080969]; clotrimazole [PMID 17998298, 18973326, 21924250]; corticosterone [PMID 11581012]; coumestrol [PMID 19167446]; crocidolite asbestos [PMID 17331233]; curcumin [PMID 20153625]; daidzein [PMID 27576059, 29688519]; deoxycholic acid [PMID 27871908]; dexamethasone [PMID 19022236]; diethylstilbestrol [PMID 10964929, 15236964, 21924250, 23383871, 32088792]; doxorubicin [PMID 29803840]; econazole [PMID 17998298]; estrone [PMID 23383871]; flavonol [PMID 26238175]; fulvestrant [PMID 18511507, 31601247, 31646340]; galangin [PMID 26238175]; genistein [PMID 10964929, 23383871, 27156127, 29688519]; hexestrol [PMID 23383871]; irinotecan [PMID 15956246]; isoxazoles [PMID 21924250]; ketoconazole [PMID 12072427, 16819505, 17438109, 17998298, 23525103, 23707768]; lead(0) [PMID 28903495]; linoleic acid [PMID 19263263]; lithocholic acid [PMID 15489543, 21917910, 22466564].
NCOA1 is affected by medroxyprogesterone acetate [PMID 15937332]; melatonin [PMID 29330934]; methapyrilene [PMID 30157460]; methoxychlor [PMID 18973326, 21924250]; methylarsonous acid [PMID 23487506]; methyltestosterone [PMID 23383871]; miconazole [PMID 17998298]; mono(2-ethylhexyl) phthalate [PMID 27551952]; naphthalenes [PMID 21256005]; oxiconazole [PMID 17998298]; paclitaxel [PMID 16819505]; paracetamol [PMID 22230336]; pazopanib [PMID 29356861]; permethrin [PMID 21924250, 31312845]; phenytoin [PMID 21924250]; phthalic acid [PMID 15650019]; pimecrolimus [PMID 29356861]; piperine [PMID 23707768]; pirinixic acid [PMID 19263263, 27551952]; potassium chromate [PMID 22079256]; progesterone [PMID 21768169]; quercetin [PMID 15309432]; quinolines [PMID 21256005]; raloxifene hydrochloride [PMID 17872375, 19059307, 19432593]; rifampicin [PMID 11581012, 12072427, 16819505, 17088262, 17438109, 17998298 and 9 more].
NCOA1 is affected by tamoxifen [PMID 19059307, 19432593, 20332317, 23665804]; testosterone [PMID 33359661]; trimegestone [PMID 15937332]; troglitazone [PMID 10871190, 27551952]; urethane [PMID 28818685]; valproic acid [PMID 25979313, 29154799]; vorinostat [PMID 27188386].
NCOA1 is in a complex with AR; BRCA1; CTSD; CYP11A1; CYP1A1; CYP1B1; CYP24A1; CYP27A1; CYP2C9; EGFR; ESR1 [PMID 8876171, 11867769]; ESR2 [PMID 11867769]; ESRRG; FOXO1; H19; HNF4A; HOXA10; HSD3B1; IGF1; KLK3; LLGL2; NKD1; NR1H2; NR1H3; NR1H4.
NCOA1 is in a complex with NR1I2 [PMID 12909012, 14681455]; NR1I3; PGR; PPARA; PPARG [PMID 9744270, 14681455, 16373399]; RARA [PMID 14681455, 20543827, 22642567]; RXRA [PMID 9430642, 14681455, 19917671, 20682316, 21049972]; SLC22A1; TFF1; THRB; TMEM121B; VDR.